(1'S,5'S)-averufin biosynthesis (MetaCyc pathway)

13 reactions in ModelSEED biochemistry, ordered through shared intermediates.

1. 7 H+ + 7 Malonyl-CoA + Hexanoyl-ACP <=> 2 H2O + 7 CoA + 7 CO2 + ACP + norsolorinate anthrone
  malonyl-CoA:hexanoate malonyltransferase (norsolorinic acid anthrone-forming), rxn40096; EC 2.3.1.221
2. O2 + norsolorinate anthrone => H2O + hexanoyl-1,3,6,8-tetrahydroxy-anthraquinone
  norsolorinate anthrone oxidase, rxn22001; EC 1.13.12.20
3. 2 H+ + hexanoyl-1,3,6,8-tetrahydroxy-anthraquinone + NADH-P-OR-NOP <=> (1'S)-averantin + NAD-P-OR-NOP
  RXN-9480.c, rxn25602
4. NADPH + O2 + H+ + (1'S)-averantin => H2O + NADP + (1'S,5'S)-hydroxyaverantin
  RXN-9481.c, rxn25605; EC 1.14.13.174
5. NAD + (1'S,5'S)-hydroxyaverantin <=> NADH + H+ + 5'-ketoaverantin
  RXN-9483.c, rxn25609; EC 1.1.1.352; dG'0 6.4 +/- 0.3 kcal/mol (eQuilibrator)
6. 5'-ketoaverantin <=> H2O + (1'S,5'S)-averufin
  RXN-9485.c, rxn25611; EC 4.2.1.142
7. norsolorinate anthrone => Acetyl-CoA
  RXN-9479.c, rxn25601
8. NADPH + O2 + H+ + (1'S)-averantin => H2O + NADP + (1'S,5'R)-hydroxyaverantin
  RXN-9482.c, rxn25607
9. NAD + (1'S,5'R)-hydroxyaverantin <=> NADH + H+ + 5'-ketoaverantin
  RXN-9484.c, rxn25610; EC 1.1.1.352; dG'0 6.4 +/- 0.3 kcal/mol (eQuilibrator)
10. NADPH + 2 H+ + hexanoyl-1,3,6,8-tetrahydroxy-anthraquinone <=> NADP + (1'S)-averantin
  RXN-9480.c.metaexp.NADP_NADPH, rxn37421; EC 1.1.1.349
11. O2 + Reduced flavin + (1'S)-averantin <=> H2O + H+ + Flavin + (1'S,5'R)-hydroxyaverantin
  unnamed reaction, rxn45521; EC 1.14.14.116
12. NADH + 2 H+ + hexanoyl-1,3,6,8-tetrahydroxy-anthraquinone <=> NAD + (1'S)-averantin
  RXN-9480.c.metaexp.NAD_NADH, rxn37422
13. O2 + Reduced flavin + (1'S)-averantin <=> H2O + H+ + Flavin + (1'S,5'S)-hydroxyaverantin
  unnamed reaction, rxn46728

Classes: Secondary Metabolite Biosynthesis

Contained in: superpathway of aflatoxin biosynthesis